Reaction: 4-Coumaroyl-CoA + Agmatine <-> Coenzyme A + N-(4-Guanidinobutyl)-4-hydroxycinnamide (SABIO-RK)

Oryza sativa: Acyltransferases (EC 2.3.1), THT1 (Q338X7). Source: Evolutionarily Distinct BAHD N-Acyltransferases Are Responsible for Natural Variation of Aromatic Amine Conjugates in Rice (PMID 27354554).
  - Agmatine + 4-Coumaroyl-CoA => Coenzyme A + N-(4-Guanidinobutyl)-4-hydroxycinnamide; tissue seed; rate law Michaelis-Menten; recombinant; pH 7.4, 37 °C; concentration(4-Coumaroyl-CoA) 0.0005 M, concentration(Agmatine) 0 to 0.003 M, kcat/Km(Agmatine) 1000 M^-1 s^-1, Km(Agmatine) 0.001439 ± 0.000382 M, kcat 1.69 ± 0.23 s^-1